pyruvate
Type: small molecule
Organism: Homo sapiens
Identifier: CHEBI:15361

Targets:
pyruvate (small molecule) up-regulates the activity of Citric_Acid_Cycle (phenotype) (indirect). PMID 18613815
pyruvate (small molecule) up-regulates the quantity of (S)-lactate (small molecule) as its precursor. PMID 24929216
pyruvate (small molecule) up-regulates the quantity of acetyl-CoA (small molecule) as its precursor. PMID 29059435
pyruvate (small molecule) up-regulates the quantity of oxaloacetate(2-) (small molecule) as its precursor. PMID 24363178